D-alanine biosynthesis in Brucella suis biovar 1 (strain 1330)

Class: Amino-acid biosynthesis

Sub-pathway: D-alanine from L-alanine
Step 1 of 1: Alanine racemase, gene alr (BRA0923), UniProt Q8FVC1, EC 5.1.1.1
  L-alanine = D-alanine [RHEA:20249]
  Cofactors: pyridoxal 5'-phosphate
  Function: Catalyzes the interconversion of L-alanine and D-alanine. May also act on other amino acids.
  Evidence for the pathway: by sequence model
